biotin biosynthesis II (BIOTIN-SYNTHESIS-II-PWY)

Organism: Pseudomonas aeruginosa PAO1
Source: PAMDB

Proteins
Biotin synthase (bioB, PA0500); 8-amino-7-oxononanoate synthase (bioF, PA0501); pimeloyl-CoA synthetase (pauA, PA1017); Dethiobiotin synthetase (bioD, PA0504); Adenosylmethionine-8-amino-7-oxononanoate aminotransferase (bioA, PA0420); ferredoxin I (fdxA, PA3621)

Metabolites
Hydrogen ion; ADP; ATP; AMP; phosphate; coenzyme A; diphosphate; Carbon dioxide; L-Alanine; 2-oxobut-3-enanoate; pimelate; pimeloyl-CoA; L-Methionine; 8-Amino-7-oxononanoate; 7,8-diaminopelargonate; 5'-Deoxyadenosine; dethiobiotin; 5'-Methylthioadenosine; biotin; S-Adenosylmethionine; S-adenosyl-4-methylthio-2-oxobutanoate

Reactions of these enzymes among the pathway's metabolites
1. pimelate + ATP + coenzyme A => pimeloyl-CoA + AMP + diphosphate; enzyme: pimeloyl-CoA synthetase (pauA)